3-Hydroxy-3-methylglutaryl-CoA Lyase Deficiency
Source: PathBank, through Pathway Commons. Organism: Homo sapiens.
The pairs below are inferred automatically from reactions and complexes. Any citations are for those, not for the pair itself.

Binary relations derived from the pathway's reactions:
ABAT catalyses a step that precedes the step catalysed by ALDH2, AOX1; ALDH6A1 [PMID 1527093, 6418146, 10947204, 11238307, 15304357].
ACAA2 catalyses a step that precedes the step catalysed by ACAT1 [PMID 676035, 3709573, 4721607, 7649996, 7775433, 7923814 and 14 more]; ALDH6A1 [PMID 1527093, 4721607, 6418146, 7649996, 7775433, 7923814 and 11 more]; DBT [PMID 1429740, 2188967, 2914958, 4721607, 7649996, 7775433 and 15 more]; HMGCS2 [PMID 7649996, 7775433, 7893153, 7923814, 9469587, 9568246 and 10 more]; PCCA, PCCB [PMID 3460076, 8188292, 9469587, 9819701, 10407780].
ACAD8 catalyses a step that precedes the step catalysed by ACADM, ACADS, ACADSB; ECHS1 [PMID 2565344, 3035565, 7558027, 7698750, 8276399, 8824301 and 8 more].
ACADM catalyses a step that precedes the step catalysed by ACAD8, ACADSB [PMID 1047780, 2565344, 3035565, 7698750, 8276399, 8973539 and 10 more]; ACADS [PMID 1047780, 2565344, 3035565, 7698750, 8276399, 8973539 and 9 more]; ECHS1 [PMID 1047780, 2565344, 3035565, 3597357, 7558027, 7698750 and 19 more]; IVD [PMID 1047780, 8973539, 9214289, 9469587, 9819701, 10407780 and 1 more].
ACADS catalyses a step that precedes the step catalysed by ACAD8, ACADSB [PMID 2565344, 3035565, 7698750, 8276399, 12359132, 12359260 and 1 more]; ACADM [PMID 2565344, 3035565, 7698750, 8276399, 12359132, 12359260 and 3 more]; ECHS1 [PMID 2565344, 3035565, 3597357, 7558027, 7698750, 8276399 and 9 more]; IVD.
ACADSB catalyses a step that precedes the step catalysed by ACAD8 [PMID 1047780, 2565344, 3035565, 7698750, 8276399, 8973539 and 8 more]; ACADM [PMID 1047780, 1730577, 1912723, 2565344, 3035565, 7318031 and 14 more]; ACADS [PMID 1047780, 2565344, 3035565, 7698750, 8276399, 8973539 and 9 more]; ECHS1 [PMID 1047780, 1730577, 1912723, 1988037, 2112956, 2565344 and 21 more]; IVD [PMID 1047780, 8973539, 9214289, 9469587, 9819701, 10407780 and 1 more].
ACAT1 catalyses a step that precedes the step catalysed by ACAA2 [PMID 676035, 3597357, 3709573, 4062874, 4721607, 7649996 and 17 more]; ALDH2; ALDH6A1 [PMID 676035, 1527093, 6418146, 10947204, 17371050, 20167786 and 1 more]; BCKDHA, DBT [PMID 676035, 1429740, 2188967, 2365818, 2914958, 3718468 and 8 more]; BCKDHB [PMID 676035, 1429740, 2188967, 2365818, 2699399, 2914958 and 10 more]; DLD [PMID 676035, 1429740, 1542694, 2188967, 2365818, 2914958 and 19 more]; HMGCS2 [PMID 676035, 3709573, 5725512, 7893153, 11479731, 17371050]; OXCT1 [PMID 10964512, 11756565].
ALDH6A1 catalyses a step that precedes the step catalysed by ACADM [PMID 1527093, 2565344, 3035565, 7698750, 8276399, 10947204 and 3 more]; ACAT1 [PMID 676035, 1527093, 6418146, 10947204, 17371050]; HMGCS2 [PMID 1527093, 6418146, 7893153, 10947204]; MCCC1, MCCC2 [PMID 10947204, 11170888]; PCCA, PCCB [PMID 1527093, 3460076, 6765947, 8188292, 8434582, 10947204 and 2 more].
AUH catalyses a step that precedes the step catalysed by HMGCL [PMID 3082934, 8027038, 11129331, 11738050, 12434311].
BCAT1 catalyses a step that precedes the step catalysed by BCKDHA, BCKDHB [PMID 2365818, 6933702, 9621512].
BCKDHA catalyses a step that precedes the step catalysed by BCKDHB [PMID 1429740, 2699399, 2914958, 9665099]; PCCA, PCCB [PMID 3718468, 8434582].
BCKDHB catalyses a step that precedes the step catalysed by BCKDHA; PCCA, PCCB [PMID 3718468, 8434582].
DBT catalyses a step that precedes the step catalysed by ACAD8 [PMID 1429740, 2365818, 2914958, 11013134]; ACADM [PMID 1429740, 2914958, 11013134]; ACADSB [PMID 1429740, 2914958, 9621512, 11013134]; ACADS, DLD; IVD [PMID 1429740, 2365818, 2914958, 7640268, 9214289]; PCCA, PCCB [PMID 3718468, 8434582].
DLD catalyses a step that precedes the step catalysed by BCKDHA, HSD17B10; BCKDHB [PMID 1429740, 2699399, 2914958, 9665099, 15355973]; HMGCS2 [PMID 3174635, 7893153, 9045657, 11479731, 12372595, 16049940 and 1 more]; PCCA, PCCB [PMID 3718468, 8434582].
ECHS1 catalyses a step that precedes the step catalysed by ABAT; ACADM [PMID 1047780, 2565344, 3035565, 7698750, 7923814, 8188708 and 15 more]; ALDH2 [PMID 12654921, 20195903, 20490924]; ALDH6A1 [PMID 1527093, 6418146, 8188708, 10947204, 11580916]; AOX1 [PMID 4452359, 6137188, 7567999, 7834997, 8962082, 11750882]; HIBCH [PMID 8824301, 13457352, 26251176]; HMGCS2 [PMID 7893153, 20195903, 20490924]; HSD17B10 [PMID 1121275, 4452359, 6137188, 7558027, 7567999, 7649996 and 26 more].
HIBADH catalyses a step that precedes the step catalysed by ABAT [PMID 7527207, 16466957]; ALDH2, AOX1; ALDH6A1 [PMID 1527093, 7527207, 10947204, 13416257, 16466957].
HIBCH catalyses a step that precedes the step catalysed by ACAA2 [PMID 13457352, 18371312]; ACAT1 [PMID 3709573, 5725512, 8824301, 13457352, 17371050]; ALDH2, ECHS1; ALDH6A1 [PMID 1527093, 8824301, 10947204, 13457352]; BCKDHA, BCKDHB, DBT [PMID 2188967, 2365818, 3718468, 7918575, 8824301, 9621512 and 4 more]; DLD [PMID 2188967, 2365818, 3174635, 3718468, 7918575, 8076640 and 12 more]; HIBADH [PMID 8824301, 13416257, 13457352, 16466957].
HMGCL catalyses a step that precedes the step catalysed by ACAA2 [PMID 4721607, 7649996, 7775433, 7923814, 8241273, 8440722 and 10 more]; ACAT1 [PMID 676035, 8027038, 8440722, 11129331, 17371050, 20167786 and 1 more]; HMGCS2 [PMID 7893153, 8027038, 8440722, 11129331, 11479731]; OXCT1 [PMID 6016620, 8027038, 8440722, 8751852, 10964512, 11129331 and 1 more].
HMGCS2 catalyses a step that precedes the step catalysed by ACAA2 [PMID 7649996, 7775433, 7893153, 7923814, 9469587, 9568246 and 10 more]; ACADSB, ALDH2; ACAT1 [PMID 676035, 3709573, 5725512, 7893153, 11479731, 17371050]; ALDH6A1 [PMID 1527093, 6418146, 7893153, 10947204, 11479731]; BCKDHA, DBT [PMID 1429740, 2188967, 2365818, 2914958, 3718468, 7893153 and 6 more]; BCKDHB [PMID 1429740, 2188967, 2365818, 2699399, 2914958, 3718468 and 8 more]; DLD [PMID 1429740, 1542694, 2188967, 2365818, 2914958, 3174635 and 17 more]; HMGCL [PMID 7893153, 8027038, 8440722, 11129331, 11479731].
HSD17B10 catalyses a step that precedes the step catalysed by ACAA2 [PMID 7567999, 7649996, 7775433, 7846063, 7923814, 7946524 and 15 more]; ALDH2, DLD; HMGCS2 [PMID 7893153, 17143551, 17143552].
IVD catalyses a step that precedes the step catalysed by ACADM, ACADS, ACADSB.
MCEE catalyses a step that precedes the step catalysed by MMUT [PMID 1346616, 1670635, 1970180, 1977311, 2567699, 7909321 and 13 more].
MMUT catalyses a step that precedes the step catalysed by OXCT1 [PMID 1346616, 2567699, 6016620, 8751852, 8990001, 10964512 and 7 more].
OXCT1 catalyses a step that precedes the step catalysed by ACAA2 [PMID 18371312]; ACAT1 [PMID 3709573, 6016620, 8751852, 10964512, 11756565, 17371050]; HMGCS2 [PMID 6016620, 7893153, 8751852, 10964512, 11479731, 11756565].
Each of PCCA, PCCB catalyses a step that precedes the step catalysed by MCEE [PMID 3460076, 6765947, 8188292, 8434582, 11481338, 13752080 and 2 more].
Coenzyme A is consumed under control of ACAA2, ALDH6A1, DBT.
acetoacetic acid is consumed under control of OXCT1 [PMID 8751852, 11756565].
acetoacetyl-CoA is consumed under control of HMGCS2.
acetyl-CoA is consumed under control of ACAT1, HMGCS2.
water is consumed under control of ALDH2, ALDH6A1, HMGCS2.
succinyl-CoA is consumed under control of OXCT1.
(2S,3S)-3-hydroxy-2-methylbutanoyl-CoA is consumed under control of HSD17B10 [PMID 12696021, 15342248].
(R)-methylmalonyl-CoA is consumed under control of MMUT [PMID 1670635, 1970180, 1977311, 2567699, 7909321, 8990001 and 10 more].
(S)-methylmalonyl-CoA is consumed under control of MCEE [PMID 11481338, 13934211].
(3S)-3-hydroxy-3-methylglutaryl-CoA is consumed under control of HMGCL [PMID 8440722, 11111079, 11129331].
2-methylacetoacetyl-CoA is consumed under control of ACAA2, HSD17B10.
2-methylbutanoyl-CoA is consumed under control of ACADM, ACADS, ACADSB.
2-methylcrotonoyl-CoA is consumed under control of ACADM, ECHS1.
isobutyryl-CoA is consumed under control of ACAD8, ACADM, ACADS, ACADSB.
3-methylbut-2-enoyl-CoA is consumed under control of ACADM, MCCC1, MCCC2.
isovaleryl-CoA is consumed under control of ACADM, IVD.
trans-3-methylglutaconyl-CoA is consumed under control of AUH [PMID 3082934, 11738050, 12434311].
propionyl-CoA is consumed under control of PCCA, PCCB [PMID 6765947, 13752080, 16023992].
Each of L-leucine, L-valine, L-isoleucine is consumed under control of BCAT1 [PMID 6933702, 9165094].
NAD(+) is consumed under control of ALDH2, ALDH6A1, DLD.
Each of L-glutamic acid, (S)-3-aminoisobutyric acid is consumed under control of ABAT.
Each of 3-methyl-2-oxobutanoic acid, lipoamide, 3-methyl-2-oxovaleric acid, 4-methyl-2-oxopentanoic acid, 2-methyl-1-hydroxypropylthiamine diphosphate, 3-Methyl-1-hydroxybutyl-ThPP, thiamine(1+) diphosphate is consumed under control of BCKDHA, BCKDHB.
hydrogencarbonate is consumed under control of MCCC1, MCCC2 [PMID 7059658, 7356336, 11170888, 11181649, 11406611, 16023992]; PCCA, PCCB [PMID 3460076, 8188292, 8434582].
Each of S(8)-(2-methylpropanoyl)dihydrolipoamide, S(8)-(3-methylbutanoyl)dihydrolipoamide, S(8)-(2-methylbutanoyl)dihydrolipoamide is consumed under control of DBT.
dihydrolipoamide is consumed under control of DLD [PMID 15355973].
methacrylyl-CoA is consumed under control of ACADM; ECHS1 [PMID 9073515, 26251176].
(S)-methylmalonaldehydic acid is consumed under control of ABAT, ALDH2, ALDH6A1, AOX1.
(S)-3-hydroxyisobutyryl-CoA is consumed under control of HIBCH [PMID 8824301].
3-hydroxyisovaleryl-CoA is consumed under control of ECHS1.
2-oxoglutaric acid is consumed under control of ABAT, BCAT1.
(S)-3-hydroxyisobutyric acid is consumed under control of ECHS1, HIBADH.
Coenzyme A is used to produce 2-methylbutanoyl-CoA, NADH, acetyl-CoA, dihydrolipoamide, hydrogencarbonate, isobutyryl-CoA, isovaleryl-CoA, propionyl-CoA.
Each of acetoacetic acid, succinyl-CoA is used to produce acetoacetyl-CoA, succinic acid.
acetoacetyl-CoA is used to produce (3S)-3-hydroxy-3-methylglutaryl-CoA, Coenzyme A.
acetyl-CoA is used to produce (3S)-3-hydroxy-3-methylglutaryl-CoA, Coenzyme A, acetoacetyl-CoA.
water is used to produce (3S)-3-hydroxy-3-methylglutaryl-CoA, Coenzyme A, NADH, methylmalonic acid, propionyl-CoA; hydrogencarbonate [PMID 7011879, 7574487, 7672338, 10677517, 10938543, 11101628 and 10 more].
(2S,3S)-3-hydroxy-2-methylbutanoyl-CoA is used to produce 2-methylacetoacetyl-CoA [PMID 12696021, 15342248].
(R)-methylmalonyl-CoA is used to produce succinyl-CoA.
(S)-methylmalonyl-CoA is used to produce (R)-methylmalonyl-CoA [PMID 11481338, 13934211].
(3S)-3-hydroxy-3-methylglutaryl-CoA is used to produce acetoacetic acid [PMID 8440722]; acetyl-CoA.
2-methylacetoacetyl-CoA is used to produce acetyl-CoA; (2S,3S)-3-hydroxy-2-methylbutanoyl-CoA [PMID 12696021, 15342248]; propionyl-CoA [PMID 17371050].
2-methylbutanoyl-CoA is used to produce 2-methylcrotonoyl-CoA.
2-methylcrotonoyl-CoA is used to produce (2S,3S)-3-hydroxy-2-methylbutanoyl-CoA, 2-methylbutanoyl-CoA.
isobutyryl-CoA is used to produce methacrylyl-CoA.
3-methylbut-2-enoyl-CoA is used to produce isovaleryl-CoA, trans-3-methylglutaconyl-CoA.
Each of isovaleryl-CoA, 3-hydroxyisovaleryl-CoA is used to produce 3-methylbut-2-enoyl-CoA.
trans-3-methylglutaconyl-CoA is used to produce (3S)-3-hydroxy-3-methylglutaryl-CoA.
propionyl-CoA is used to produce (S)-methylmalonyl-CoA [PMID 6765947, 13752080, 16023992].
L-leucine is used to produce 4-methyl-2-oxopentanoic acid, L-glutamic acid.
NAD(+) is used to produce NADH, hydrogencarbonate, hydron, lipoamide, methylmalonic acid, propionyl-CoA.
L-glutamic acid is used to produce (S)-3-aminoisobutyric acid, 2-oxoglutaric acid.
L-valine is used to produce 3-methyl-2-oxobutanoic acid, L-glutamic acid.
Each of 3-methyl-2-oxobutanoic acid, 3-methyl-2-oxovaleric acid is used to produce 2-methyl-1-hydroxypropylthiamine diphosphate.
L-isoleucine is used to produce 3-methyl-2-oxovaleric acid, L-glutamic acid.
lipoamide is used to produce S(8)-(2-methylbutanoyl)dihydrolipoamide, S(8)-(2-methylpropanoyl)dihydrolipoamide, S(8)-(3-methylbutanoyl)dihydrolipoamide [PMID 11839747, 12387880, 15576032]; thiamine(1+) diphosphate.
hydrogencarbonate is used to produce (S)-methylmalonyl-CoA; trans-3-methylglutaconyl-CoA [PMID 7356336, 11181649, 11406611, 16023992].
S(8)-(2-methylpropanoyl)dihydrolipoamide is used to produce isobutyryl-CoA; dihydrolipoamide [PMID 1429740, 1943690, 2699399, 7963542, 9665099, 10966480].
dihydrolipoamide is used to produce NADH, hydron; lipoamide [PMID 15355973].
S(8)-(3-methylbutanoyl)dihydrolipoamide is used to produce isovaleryl-CoA; dihydrolipoamide [PMID 1943690].
methacrylyl-CoA is used to produce isobutyryl-CoA; (S)-3-hydroxyisobutyryl-CoA [PMID 9073515, 26251176].
(S)-methylmalonaldehydic acid is used to produce (S)-3-aminoisobutyric acid, 2-oxoglutaric acid, NADH, hydrogen peroxide, hydrogencarbonate, methylmalonic acid, propionyl-CoA.
(S)-3-hydroxyisobutyryl-CoA is used to produce (S)-3-hydroxyisobutyric acid, Coenzyme A.
S(8)-(2-methylbutanoyl)dihydrolipoamide is used to produce 2-methylbutanoyl-CoA; dihydrolipoamide [PMID 1943690].
methylmalonic acid is used to produce (R)-methylmalonyl-CoA.
2-oxoglutaric acid is used to produce (S)-methylmalonaldehydic acid, 3-methyl-2-oxobutanoic acid, 3-methyl-2-oxovaleric acid, 4-methyl-2-oxopentanoic acid, L-glutamic acid.
(S)-3-aminoisobutyric acid is used to produce (S)-methylmalonaldehydic acid, L-glutamic acid.
(S)-3-hydroxyisobutyric acid is used to produce (S)-methylmalonaldehydic acid.
4-methyl-2-oxopentanoic acid is used to produce 3-Methyl-1-hydroxybutyl-ThPP.
2-methyl-1-hydroxypropylthiamine diphosphate is used to produce S(8)-(2-methylbutanoyl)dihydrolipoamide, S(8)-(2-methylpropanoyl)dihydrolipoamide, thiamine(1+) diphosphate.
3-Methyl-1-hydroxybutyl-ThPP is used to produce S(8)-(3-methylbutanoyl)dihydrolipoamide, thiamine(1+) diphosphate.
thiamine(1+) diphosphate is used to produce 2-methyl-1-hydroxypropylthiamine diphosphate, 3-Methyl-1-hydroxybutyl-ThPP.
ABAT controls production of (S)-3-aminoisobutyric acid, (S)-methylmalonaldehydic acid, 2-oxoglutaric acid, L-glutamic acid.
ACAA2 controls production of acetyl-CoA, propionyl-CoA.
ACAD8 controls production of methacrylyl-CoA [PMID 9889013, 11013134, 12359132, 14752098].
ACADM controls production of 2-methylbutanoyl-CoA, 2-methylcrotonoyl-CoA, 3-methylbut-2-enoyl-CoA, isobutyryl-CoA, isovaleryl-CoA; methacrylyl-CoA [PMID 11013134].
ACADS controls production of 2-methylcrotonoyl-CoA, methacrylyl-CoA.
ACADSB controls production of 2-methylcrotonoyl-CoA [PMID 10832746, 11013134]; methacrylyl-CoA.
ACAT1 controls production of Coenzyme A, acetoacetyl-CoA.
ALDH2 controls production of NADH, methylmalonic acid.
ALDH6A1 controls production of propionyl-CoA [PMID 1527093, 10947204]; NADH; hydrogencarbonate [PMID 10947204].
AOX1 controls production of hydrogen peroxide [PMID 43154, 6380540, 11050152, 11306106, 14709625, 22279051]; methylmalonic acid.
AUH controls production of (3S)-3-hydroxy-3-methylglutaryl-CoA [PMID 3082934, 12434311].
BCAT1 controls production of 3-methyl-2-oxovaleric acid, 4-methyl-2-oxopentanoic acid, L-glutamic acid; 3-methyl-2-oxobutanoic acid [PMID 16141215].
BCKDHA controls production of 2-methyl-1-hydroxypropylthiamine diphosphate, 3-Methyl-1-hydroxybutyl-ThPP, S(8)-(2-methylbutanoyl)dihydrolipoamide, S(8)-(2-methylpropanoyl)dihydrolipoamide, S(8)-(3-methylbutanoyl)dihydrolipoamide, thiamine(1+) diphosphate.
BCKDHB controls production of S(8)-(2-methylpropanoyl)dihydrolipoamide [PMID 2699399, 9665099]; 2-methyl-1-hydroxypropylthiamine diphosphate, 3-Methyl-1-hydroxybutyl-ThPP, S(8)-(2-methylbutanoyl)dihydrolipoamide, S(8)-(3-methylbutanoyl)dihydrolipoamide, thiamine(1+) diphosphate.
DBT controls production of 2-methylbutanoyl-CoA, dihydrolipoamide, isobutyryl-CoA, isovaleryl-CoA.
DLD controls production of NADH, hydron; lipoamide [PMID 15355973].
ECHS1 controls production of (2S,3S)-3-hydroxy-2-methylbutanoyl-CoA, (S)-methylmalonaldehydic acid, 3-methylbut-2-enoyl-CoA; (S)-3-hydroxyisobutyryl-CoA [PMID 9073515, 26251176].
HIBADH controls production of (S)-methylmalonaldehydic acid.
HIBCH controls production of (S)-3-hydroxyisobutyric acid, Coenzyme A.
HMGCL controls production of acetoacetic acid [PMID 8440722]; acetyl-CoA.
HMGCS2 controls production of Coenzyme A; (3S)-3-hydroxy-3-methylglutaryl-CoA [PMID 1358203, 7893153, 11479731].
HSD17B10 controls production of (2S,3S)-3-hydroxy-2-methylbutanoyl-CoA; 2-methylacetoacetyl-CoA [PMID 12696021, 15342248].
IVD controls production of 3-methylbut-2-enoyl-CoA.
Each of MCCC1, MCCC2 controls production of trans-3-methylglutaconyl-CoA [PMID 7356336, 11170888, 11181649, 11406611, 16023992].
MCEE controls production of (R)-methylmalonyl-CoA [PMID 11481338, 13934211].
MMUT controls production of succinyl-CoA.
OXCT1 controls production of acetoacetyl-CoA, succinic acid.
Each of PCCA, PCCB controls production of (S)-methylmalonyl-CoA [PMID 6765947, 13752080, 16023992].
Coenzyme A reacts with (S)-methylmalonaldehydic acid, 2-methylacetoacetyl-CoA, NAD(+), S(8)-(2-methylbutanoyl)dihydrolipoamide, S(8)-(2-methylpropanoyl)dihydrolipoamide, S(8)-(3-methylbutanoyl)dihydrolipoamide, water.
acetoacetic acid reacts with succinyl-CoA.
acetoacetyl-CoA reacts with acetyl-CoA, water.
acetyl-CoA reacts with water.
water reacts with (S)-methylmalonaldehydic acid, NAD(+).
Each of 3-methylbut-2-enoyl-CoA, propionyl-CoA reacts with hydrogencarbonate.
Each of L-leucine, L-valine, L-isoleucine reacts with 2-oxoglutaric acid.
NAD(+) reacts with (S)-methylmalonaldehydic acid, dihydrolipoamide.
L-glutamic acid reacts with (S)-methylmalonaldehydic acid.
Each of 3-methyl-2-oxobutanoic acid, 3-methyl-2-oxovaleric acid, 4-methyl-2-oxopentanoic acid reacts with thiamine(1+) diphosphate.
lipoamide reacts with 2-methyl-1-hydroxypropylthiamine diphosphate, 3-Methyl-1-hydroxybutyl-ThPP.
2-oxoglutaric acid reacts with (S)-3-aminoisobutyric acid.
2-methyl-1-hydroxypropylthiamine diphosphate reacts with 3-Methyl-1-hydroxybutyl-ThPP.
Found in complexes with one another: BCKDHA, BCKDHB [PMID 3593587, 10745006, 14681455, 17329260].

Genes (30): ABAT, ACAA2, ACAD8, ACADM, ACADS, ACADSB, ACAT1, ALDH2, ALDH6A1, AOX1, AUH, BCAT1, BCKDHA, BCKDHB, DBT, DLD, ECHS1, HIBADH, HIBCH, HMGCL, HMGCS2, HSD17B10, IVD, MCCC1, MCCC2, MCEE, MMUT, OXCT1, PCCA, PCCB
Small molecules (47): (2S,3S)-3-hydroxy-2-methylbutanoyl-CoA; (3S)-3-hydroxy-3-methylglutaryl-CoA; (R)-methylmalonyl-CoA; (S)-3-aminoisobutyric acid; (S)-3-hydroxyisobutyric acid; (S)-3-hydroxyisobutyryl-CoA; (S)-methylmalonaldehydic acid; (S)-methylmalonyl-CoA; 2-methyl-1-hydroxypropylthiamine diphosphate; 2-methylacetoacetyl-CoA; 2-methylbutanoyl-CoA; 2-methylcrotonoyl-CoA; 2-oxoglutaric acid; 3-Methyl-1-hydroxybutyl-ThPP; 3-hydroxyisovaleryl-CoA; 3-methyl-2-oxobutanoic acid; 3-methyl-2-oxovaleric acid; 3-methylbut-2-enoyl-CoA; 4-methyl-2-oxopentanoic acid; Coenzyme A; L-glutamic acid; L-isoleucine; L-leucine; L-valine; NAD(+); NADH; S(8)-(2-methylbutanoyl)dihydrolipoamide; S(8)-(2-methylpropanoyl)dihydrolipoamide; S(8)-(3-methylbutanoyl)dihydrolipoamide; acetoacetic acid; acetoacetyl-CoA; acetyl-CoA; dihydrolipoamide; hydrogen peroxide; hydrogencarbonate; hydron; isobutyryl-CoA; isovaleryl-CoA; lipoamide; methacrylyl-CoA; methylmalonic acid; propionyl-CoA; succinic acid; succinyl-CoA; thiamine(1+) diphosphate; trans-3-methylglutaconyl-CoA; water